IL3R-CSF2RB
Signalling relations curated in SPIKE. Organism: Homo sapiens.
CSF2RB is a common subunit  type I cytokine receptors:IL-3 receptor 

Complex with members: CSF2RB, IL3RA